Ortholog: signal transducer and activator of transcription 3
KEGG ortholog K04692
Symbol: STAT3

Pathways
* EGFR tyrosine kinase inhibitor resistance (map01521)
* Chemokine signaling pathway (map04062)
* HIF-1 signaling pathway (map04066)
* FoxO signaling pathway (map04068)
* Hormone signaling (map04081)
* Necroptosis (map04217)
* Signaling pathways regulating pluripotency of stem cells (map04550)
* JAK-STAT signaling pathway (map04630)
* Th17 cell differentiation (map04659)
* map04900 (map04900)
* Prolactin signaling pathway (map04917)
* Adipocytokine signaling pathway (map04920)
* Insulin resistance (map04931)
* AGE-RAGE signaling pathway in diabetic complications (map04933)
* Growth hormone synthesis, secretion and action (map04935)
* Toxoplasmosis (map05145)
* Hepatitis C (map05160)
* Hepatitis B (map05161)
* Measles (map05162)
* Human cytomegalovirus infection (map05163)
* Kaposi sarcoma-associated herpesvirus infection (map05167)
* Epstein-Barr virus infection (map05169)
* Coronavirus disease - COVID-19 (map05171)
* Pathways in cancer (map05200)
* Viral carcinogenesis (map05203)
* Proteoglycans in cancer (map05205)
* MicroRNAs in cancer (map05206)
* Chemical carcinogenesis - receptor activation (map05207)
* Pancreatic cancer (map05212)
* Acute myeloid leukemia (map05221)
* Non-small cell lung cancer (map05223)
* PD-L1 expression and PD-1 checkpoint pathway in cancer (map05235)
* Inflammatory bowel disease (map05321)
* Lipid and atherosclerosis (map05417)

Diseases
* Oral cancer (H00016)
* Other well-defined immunodeficiency syndromes (H00107)
* Hyper-IgE syndrome (H01968)
* Infantile-onset multisystem autoimmune disease (H02540)

Functional classification
* KEGG Orthology (KO) > Brite Hierarchies > Protein families: genetic information processing > Transcription factors
* Transcription factors > Eukaryotic type > beta-Scaffold factors with minor groove contacts > STAT

Genes in model organisms
* Homo sapiens (human): STAT3
* Mus musculus (house mouse): Stat3
* Rattus norvegicus (rat): Stat3
* Danio rerio (zebrafish): stat3

References
* Tsai YT et al. Etk, a Btk family tyrosine kinase, mediates cellular transformation by linking Src to STAT3 activation. Mol Cell Biol 20:2043-54 (2000) doi:10.1128/MCB.20.6.2043-2054.2000
* Akira S et al. Molecular cloning of APRF, a novel IFN-stimulated gene factor 3 p91-related transcription factor involved in the gp130-mediated signaling pathway. Cell 77:63-71 (1994) PMID:7512451
